EC 1.6.2.4: NADPH-hemoprotein reductase (BRENDA) (part 11 of 12)

Protein in Trametes versicolor: CPR (Q8X1W0) [Ichinose 2002]
Natural substrates and products in Trametes versicolor: 2 ferricytochrome P450 + NADPH -> 2 ferrocytochrome P450 + NADP+ + H+ (involved in activation of cytochrome P450 monooxygenase systems) [Ichinose 2002]
Substrates and products in Trametes versicolor: 2 ferricytochrome c + NADPH -> 2 ferrocytochrome c + NADP+ + H+ [Ichinose 2002]
Cofactors in Trametes versicolor: FAD (together with FMN) [Ichinose 2002]; FMN (together with FAD) [Ichinose 2002]; NADPH [Ichinose 2002]
Localisation in Trametes versicolor: membrane [Ichinose 2002]
Molecular weight in Trametes versicolor: 80700 Da (calculated from the deduced amino acid sequence) [Ichinose 2002]; 81000 Da (SDS-PAGE) [Ichinose 2002]
Cloning in Trametes versicolor: expressed using a pET/Escherichia coli system [Ichinose 2002]
Names used in Trametes versicolor: NADPH-cytochrome P450 reductase [Ichinose 2002]; NADPH-ferrihemoprotein reductase [Ichinose 2002]; NADPH:ferrihemoprotein oxidoreductase [Ichinose 2002]

Protein in Corbula caribea: significant activity only in organisms isolated from oil seep site, very low activity in organisms from control site [Mohammed 2004]
Natural substrates and products in Corbula caribea: 2 ferricytochrome P450 + NADPH -> 2 ferrocytochrome P450 + NADP+ + H+ (component of the mixed function oxygenase system) [Mohammed 2004]
Substrates and products in Corbula caribea: 2 ferricytochrome c + NADPH -> 2 ferrocytochrome c + NADP+ + H+ [Mohammed 2004]
Cofactors in Corbula caribea: FAD (together with FMN) [Mohammed 2004]; FMN (together with FAD) [Mohammed 2004]; NADPH [Mohammed 2004]
Localisation in Corbula caribea: endoplasmic reticulum [Mohammed 2004]
Source tissue in Corbula caribea: gastric epithelium [Mohammed 2004]; intestinal epithelium [Mohammed 2004]
Names used in Corbula caribea: NADPH-cytochrome P450 reductase [Mohammed 2004]; NADPH-ferrihemoprotein reductase [Mohammed 2004]; NADPH:ferrihemoprotein oxidoreductase [Mohammed 2004]; neotetrazolin reductase [Mohammed 2004]

Protein in Rhopalosiphum padi: A0A172R1D8 [Wang 2016]
Substrates and products in Rhopalosiphum padi: NADPH + H+ + ferricytochrome c -> NADP+ + ferrocytochrome c [Wang 2016]
Cofactors in Rhopalosiphum padi: FAD [Wang 2016]; FMN [Wang 2016]
Function in Rhopalosiphum padi: physiological function (the enzyme plays an important role in the P450-mediated insecticide resistance of Rhopalosiphum padi to isoprocarb and imidacloprid) [Wang 2016]
Expression in Rhopalosiphum padi: up-regulated (enzyme expression is induced by low concentrations of isoprocarb and imidacloprid) [Wang 2016]
Source tissue in Rhopalosiphum padi: adult [Wang 2016]; larva [Wang 2016]
Subunits in Rhopalosiphum padi: x * 77110, calculated from amino acid sequence [Wang 2016]
pI in Rhopalosiphum padi: 5.3 (calculated from amino acid sequence) [Wang 2016]
Cloning in Rhopalosiphum padi: expressed in Escherichia coli JM109 cells [Wang 2016]
Names used in Rhopalosiphum padi: CPR [Wang 2016]; NADPH-cytochrome P450 reductase [Wang 2016]

Protein in Vigna radiata var. radiata: studied in [Bowles 1976]
Substrates and products in Vigna radiata var. radiata: 2 ferricytochrome c + NADPH -> 2 ferrocytochrome c + NADP+ + H+ [Bowles 1976]
Cofactors in Vigna radiata var. radiata: NADPH [Bowles 1976]
Specific activity in Vigna radiata var. radiata: 13.1 µmol/min/mg (endoplasmic reticulum) [Bowles 1976]; 18.1 µmol/min/mg (mitochondria) [Bowles 1976]; 40.7 µmol/min/mg (Golgi apparatus) [Bowles 1976]; 41.1 µmol/min/mg (plasma membrane) [Bowles 1976]
Localisation in Vigna radiata var. radiata: endoplasmic reticulum [Bowles 1976]; Golgi apparatus [Bowles 1976]; mitochondrion [Bowles 1976]; plasma membrane [Bowles 1976]
Source tissue in Vigna radiata var. radiata: hypocotyl [Bowles 1976]

Protein in Candida albicans: studied in [Lah 2008, Park 2010]
Natural substrates and products in Candida albicans: 2 ferricytochrome P450 + NADPH -> 2 ferrocytochrome P450 + NADP+ + H+ [Park 2010]
Substrates and products in Candida albicans: 2 ferricytochrome c + NADPH -> 2 ferrocytochrome c + NADP+ + H+ [Park 2010]
Cofactors in Candida albicans: FAD [Park 2010]; FMN [Park 2010]; NADPH [Park 2010]
Molecular weight in Candida albicans: 78000 Da (SDS-PAGE) [Park 2010]
Cloning in Candida albicans: expressed in Escherichia coli DH5alpha cells [Park 2010]
Purification in Candida albicans: Ni-NTA column chromatography, gel filtration [Park 2010]
Names used in Candida albicans: cytochrome P450 reductase [Lah 2008]; NADPH-P450 reductase [Park 2010]; NPR [Park 2010]

Protein in Spodoptera littoralis: studied in [Pottier 2012]
Function in Spodoptera littoralis: evolution Spodoptera littoralis P450s belong to four clades defined by their conservation with vertebrate P450s and their cellular localization Spodoptera littoralis [Pottier 2012]; the antennae of insects are a key site for P450-mediated metabolism of a large range of exogenous and endogenous molecules [Pottier 2012]; physiological function regulation of the CPR gene by odorants within insect antennae [Pottier 2012]
Expression in Spodoptera littoralis: exposure of males to a plant odorant down-regulates the transcript level of CPR (down-regulated) [Pottier 2012]
Localisation in Spodoptera littoralis: membrane membrane-anchored [Pottier 2012]
Source tissue in Spodoptera littoralis: antenna [Pottier 2012]; P450 enzyme expression patterns in adult and larval tissues, overview [Pottier 2012]; olfactory organ [Pottier 2012]
Cloning in Spodoptera littoralis: gene encoding CPr, DNA and amino acid sequence determination and analysis, expression pattern and phylogenetic analysis [Pottier 2012]
Names used in Spodoptera littoralis: CPR [Pottier 2012]; cytochrome P450 reductase [Pottier 2012]

Protein in Bactrocera dorsalis: LOC105234048 (A0A034WP73) [Huang 2015b]
Substrates and products in Bactrocera dorsalis: NADPH + H+ + ferricytochrome c -> NADP+ + ferrocytochrome c [Huang 2015b]
Cofactors in Bactrocera dorsalis: FAD [Huang 2015b]; FMN [Huang 2015b]
Source tissue in Bactrocera dorsalis: adult [Huang 2015b]; fat body [Huang 2015b]; malpighian tubule [Huang 2015b]; midgut [Huang 2015b]
Cloning in Bactrocera dorsalis: expressed in Escherichia coli in Sf9 insect cells [Huang 2015b]
Names used in Bactrocera dorsalis: CPR-X1 (isoform) [Huang 2015b]; CPR-X2 (isoform) [Huang 2015b]; NADPH-cytochrome P450 reductase [Huang 2015b]

Protein in Dictyostelium discoideum: axenic mutant, strain Ax-2 [Gilkes 1977a, Gilkes 1977b]; studied in [Gonzalez-Kristeller 2008]
Natural substrates and products in Dictyostelium discoideum: disruption of redA leads to mutant cells that form yellow mounds that fail to make proper fruiting bodies. The developmental arrest shown by this mutant implicates redA-encoded P450 oxidoreductase in the metabolism of compounds that control cell differentiation [Gonzalez-Kristeller 2008]
Substrates and products in Dictyostelium discoideum: 2 ferricytochrome c + NADPH -> 2 ferrocytochrome c + NADP+ + H+ [Gilkes 1977a, Gilkes 1977b]
Specific activity in Dictyostelium discoideum: 0.01087 µmol/min/mg (after cell breakage with glass beads and for 30 min) [Gilkes 1977a]; 0.0438 µmol/min/mg (after cell breakage through filter screen and centrifugation for 30 min) [Gilkes 1977a]; 0.033 µmol/min/mg (endoplasmic reticulum) [Gilkes 1977b]; 0.036 µmol/min/mg (mitochondrial fraction) [Gilkes 1977b]
Localisation in Dictyostelium discoideum: mitochondrion [Gilkes 1977a, Gilkes 1977b]; endoplasmic reticulum [Gilkes 1977b]
Names used in Dictyostelium discoideum: RedA [Gonzalez-Kristeller 2008]

Protein in Tulipa fosteriana: studied in [Stiborova 2000]
Substrates and products in Tulipa fosteriana: 2 ferricytochrome c + NADPH -> 2 ferrocytochrome c + NADP+ + H+ [Stiborova 2000]; oxidation of N-nitrosodimethylamine, N-nitroso-N-methylaniline, aminopyrine and 1-phenylazo-2-naphtol [Stiborova 2000]
Cofactors in Tulipa fosteriana: NADPH [Stiborova 2000]
Specific activity in Tulipa fosteriana: 0.00271 µmol/min/mg (microsomes) [Stiborova 2000]; 0.0775 µmol/min/mg (purified enzyme) [Stiborova 2000]
Localisation in Tulipa fosteriana: microsome [Stiborova 2000]
Source tissue in Tulipa fosteriana: bulb [Stiborova 2000]
Storage in Tulipa fosteriana: -80°C, 10 mM potassium phosphate, pH 7.4, 0.02% Emulgen 911, 0.002 mM flavinmononucleotide [Stiborova 2000]
Purification in Tulipa fosteriana: using column chromatography on DEAE-Sepharose CL 6B and affinity chromatography on a 2',5'-ADP Sepharose 4B column [Stiborova 2000]
Renaturation in Tulipa fosteriana: reconstitution of metabolism of xenobiotics by plant CYPs, reconstituted electron transport chain consisting of partially purified CYP fraction, phospholipid and isolated tulip NADPH : CYP reductase [Stiborova 2000]

Protein in Allolobophora chlorotica: studied in [Osman 2004]
Natural substrates and products in Allolobophora chlorotica: 2 ferricytochrome P450 + NADPH -> 2 ferrocytochrome P450 + NADP+ + H+ (involved in drug metabolism) [Osman 2004]; paraquat + NADPH -> ? (paraquat is a toxic herbicide) [Osman 2004]
Substrates and products in Allolobophora chlorotica: 2 ferricytochrome c + NADPH -> 2 ferrocytochrome c + NADP+ + H+ [Osman 2004]
Cofactors in Allolobophora chlorotica: FAD (together with FMN) [Osman 2004]; FMN (together with FAD) [Osman 2004]; NADH dependent activity on paraquat ist thought to be due to the presence of cytochrome b5 reductase [Osman 2004]; NADPH [Osman 2004]
Names used in Allolobophora chlorotica: NADPH-cytochrome P450 reductase [Osman 2004]; NADPH-ferrihemoprotein reductase [Osman 2004]; NADPH:ferrihemoprotein oxidoreductase [Osman 2004]

Protein in Picrorhiza kurrooa: G9JVI0 [Bhat 2014]
Substrates and products in Picrorhiza kurrooa: NADPH + H+ + oxidized cytochrome c -> NADP+ + reduced cytochrome c [Bhat 2014]
KM in Picrorhiza kurrooa: 0.0078 mM for oxidized cytochrome c (at pH 7.8 and 25°C) [Bhat 2014]
Specific activity in Picrorhiza kurrooa: 5.8 µmol/min/mg (at pH 7.8 and 25°C) [Bhat 2014]
Expression in Picrorhiza kurrooa: up-regulated (enzyme xpression is inducible by UV-B and phytohormone elicitation) [Bhat 2014]
Source tissue in Picrorhiza kurrooa: leaf [Bhat 2014]
Subunits in Picrorhiza kurrooa: x * 77000, SDS-PAGE [Bhat 2014]
Cloning in Picrorhiza kurrooa: expressed in Escherichia coli DH5alpha cells [Bhat 2014]
Purification in Picrorhiza kurrooa: glutathione-Sepharose column chromatography [Bhat 2014]
Names used in Picrorhiza kurrooa: CPR [Bhat 2014]; NADPH-cytochrome P450 reductase [Bhat 2014]

Protein in Ochlerotatus sollicitans: B8Y644 [Suwanchaichinda 2014]
Substrates and products in Ochlerotatus sollicitans: NADPH + H+ + ferricytochrome c -> NADP+ + ferrocytochrome c [Suwanchaichinda 2014]
Cofactors in Ochlerotatus sollicitans: FAD [Suwanchaichinda 2014]; FMN [Suwanchaichinda 2014]
Localisation in Ochlerotatus sollicitans: microsome [Suwanchaichinda 2014]
Source tissue in Ochlerotatus sollicitans: larva [Suwanchaichinda 2014]
Subunits in Ochlerotatus sollicitans: x * 77390, calculated from amino acid sequence [Suwanchaichinda 2014]
pI in Ochlerotatus sollicitans: 5.6 (calculated from amino acid sequence) [Suwanchaichinda 2014]
Cloning in Ochlerotatus sollicitans: expressed in Escherichia coli XL1-Blue cells [Suwanchaichinda 2014]
Names used in Ochlerotatus sollicitans: CPR [Suwanchaichinda 2014]; NADPH-cytochrome P450 reductase [Suwanchaichinda 2014]

Protein in Dioscorea zingiberensis: studied in [Song 2019]
Substrates and products in Dioscorea zingiberensis: 2 ferricytochrome c + NADPH + H+ -> 2 ferrocytochrome c + NADP+ [Song 2019]
Function in Dioscorea zingiberensis: physiological function squalene epoxidase catalyzes the epoxidation of squalene in coordination with NADPH-cytochrome P450 reductase CPR. When squalene epoxidase and CPR are incubated with the substrates squalene and NADPH, 2,3-oxidosqualene is formed as the product [Song 2019]
Localisation in Dioscorea zingiberensis: endoplasmic reticulum [Song 2019]
Source tissue in Dioscorea zingiberensis: flower the highest level of CPR expression is found in mature leaves followed by flowers, young leaves, rhizomes, and stems [Song 2019]; leaf the highest level of CPR expression is found in mature leaves followed by flowers, young leaves, rhizomes, and stems [Song 2019]; rhizome the highest level of CPR expression is found in mature leaves followed by flowers, young leaves, rhizomes, and stems [Song 2019]; stem the highest level of CPR expression is found in mature leaves followed by flowers, young leaves, rhizomes, and stems [Song 2019]
Cloning in Dioscorea zingiberensis: expression in Escherichia coli [Song 2019]
KM (mM) in Dioscorea zingiberensis: 0.0129 NADPH pH 7.6, 25°C [Song 2019]; 0.0159 ferricytochrome c pH 7.6, 25°C [Song 2019]

Protein in Chlamydomonas reinhardtii / Physcomitrium patens / Selaginella moellendorffii: studied in [Jensen 2010]
Natural substrates and products in Chlamydomonas reinhardtii / Physcomitrium patens / Selaginella moellendorffii: 2 ferricytochrome c + NADPH -> 2 ferrocytochrome c + NADP+ + H+ [Jensen 2010]; 2 ferricytochrome P450 + NADPH -> 2 ferrocytochrome P450 + NADP+ + H+ [Jensen 2010]
Cofactors in Chlamydomonas reinhardtii / Physcomitrium patens / Selaginella moellendorffii: FAD [Jensen 2010]; FMN [Jensen 2010]; NADPH [Jensen 2010]
Localisation in Chlamydomonas reinhardtii / Physcomitrium patens / Selaginella moellendorffii: endoplasmic reticulum [Jensen 2010]; membrane (CPR is membrane-bound) [Jensen 2010]
Names used in Chlamydomonas reinhardtii / Physcomitrium patens / Selaginella moellendorffii: CPR [Jensen 2010]; NADPH-cytochrome P450 oxidoreductase [Jensen 2010]

Protein in Zymoseptoria tritici: studied in [Price 2015]
Substrates and products in Zymoseptoria tritici: NADPH + H+ + oxidized eburicol -> NADP+ + reduced eburicol [Price 2015]; NADPH + H+ + oxidized lanosterol -> NADP+ + reduced lanosterol [Price 2015]
Cofactors in Zymoseptoria tritici: FAD [Price 2015]; FMN [Price 2015]
Function in Zymoseptoria tritici: metabolism (the enzyme functions as a redox partner for sterol 14alpha-demethylase CYP51) [Price 2015]
Cloning in Zymoseptoria tritici: expressed in Escherichia coli DH5alpha cells [Price 2015]
Purification in Zymoseptoria tritici: Ni-NTA column chromatography [Price 2015]
Names used in Zymoseptoria tritici: CPR [Price 2015]; NADPH cytochrome P450 reductase [Price 2015]

Protein in Plutella xylostella: diamondback moth [Chen 2015]
Natural substrates and products in Plutella xylostella: NADPH + H+ + n oxidized hemoprotein -> NADP+ + n reduced hemoprotein [Chen 2015]
Substrates and products in Plutella xylostella: NADPH + H+ + oxidized cytochrome c -> NADP+ + reduced cytochrome c [Chen 2015]
Cofactors in Plutella xylostella: FAD [Chen 2015]; FMN [Chen 2015]
Expression in Plutella xylostella: up-regulated (the enzyme expression level is enhanced by beta-cypermethrin at the concentration of 12 mg/l) [Chen 2015]
Source tissue in Plutella xylostella: gut [Chen 2015]
Names used in Plutella xylostella: CPR [Chen 2015]; NADPH-dependent cytochrome P450 reductase [Chen 2015]

Protein in Rattus norvegicus Wistar: Wistar strain [Takahashi 1986, Golf 1974, Hara 1985, Balvers 1993]
Substrates and products in Rattus norvegicus Wistar: 2 ferricytochrome c + NADPH -> 2 ferrocytochrome c + NADP+ + H+ (additional electron acceptor: neotetrazolium chloride) [Golf 1974]; 2 ferricytochrome c + NADPH -> 2 ferrocytochrome c + NADP+ + H+ (additional electron acceptor: benzoquinone) [Golf 1974]; 2 ferricytochrome c + NADPH -> 2 ferrocytochrome c + NADP+ + H+ (additional electron acceptor: vitamin K3) [Golf 1974]; 2 ferricytochrome c + NADPH -> 2 ferrocytochrome c + NADP+ + H+ (additional electron acceptor: cytochrome P450) [Golf 1974, Balvers 1993]; involved in the reduction of testosterone [Golf 1974]; 2 ferricytochrome c + NADPH -> 2 ferrocytochrome c + NADP+ + H+ (additional electron acceptor: ferricyanide) [Hara 1985]; O-dealkylation of pentoxyresorufin [Balvers 1993]

Protein in Tetrahymena pyriformis: studied in [Poole 1971]
Specific activity in Tetrahymena pyriformis: 0.0085 µmol/min/mg (whole homogenate, prepared from 6 day-organisms, centrifugation for 165 min) [Poole 1971]; 0.0095 µmol/min/mg (post-mitochondrial supernatant, prepared from 6 day-organisms, centrifugation for 165 min) [Poole 1971]; 0.0097 µmol/min/mg (post-mitochondrial supernatant, prepared from 1 day-organisms, centrifugation for 6 h) [Poole 1971]; 0.0116 µmol/min/mg (whole homogenate, prepared from 1 day-organisms, centrifugation for 165 min) [Poole 1971]; 0.0135 µmol/min/mg (whole homogenate, prepared from 1 day-organisms, centrifugation for 6 h) [Poole 1971]; 0.0144 µmol/min/mg (post-mitochondrial supernatant, prepared from 1 day-organisms, centrifugation for 165 min) [Poole 1971]
Localisation in Tetrahymena pyriformis: microsome [Poole 1971]

Protein in Embryophyta: e.g. maize, potato, avocado, bramble, tulip, leek, Vicia faba, sunflower, bramble, Gingko biloba [Benveniste 1989]
Natural substrates and products in Embryophyta: NADPH + ferricytochrome P450 -> ferrocytochrome P450 + NADP+ [Benveniste 1989]
Cofactors in Embryophyta: NADPH [Benveniste 1989]
Localisation in Embryophyta: microsome [Benveniste 1989]
Source tissue in Embryophyta: bulb [Benveniste 1989]; mesocarp [Benveniste 1989]; seedling (Vicia faba, leek, sunflower) [Benveniste 1989]

Protein in Delphinapterus leucas: studied in [White 1994]
Natural substrates and products in Delphinapterus leucas: monooxygenase system composed of cytochrome P450, cytochrome b5 and NADPH cytochrome c P450 reductase [White 1994]; NADPH + ferricytochrome P450 -> ferrocytochrome P450 + NADP+ [White 1994]
Specific activity in Delphinapterus leucas: 0.076 µmol/min/mg (males) [White 1994]; 0.079 µmol/min/mg (females) [White 1994]
Localisation in Delphinapterus leucas: microsome [White 1994]
Source tissue in Delphinapterus leucas: liver [White 1994]

Protein in Starmerella bombicola: CPR (A5Y0M3) [Van Bogaert 2007]
Natural substrates and products in Starmerella bombicola: cytochrome P450 monooxygenase gets reducing equivalents from NADPH cytochrome P450 reductase [Van Bogaert 2007]
Substrates and products in Starmerella bombicola: 2 ferricytochrome P450 + NADPH -> 2 ferrocytochrome P450 + NADP+ + H+ [Van Bogaert 2007]
Cofactors in Starmerella bombicola: NADPH [Van Bogaert 2007]
Cloning in Starmerella bombicola: expression in Escherichia coli [Van Bogaert 2007]
Names used in Starmerella bombicola: CPR [Van Bogaert 2007]; NADPH cytochrome P450 reductase [Van Bogaert 2007]

Protein in Brassica rapa: studied in [Day 1975]
Substrates and products in Brassica rapa: 2 ferricytochrome c + NADPH -> 2 ferrocytochrome c + NADP+ + H+ [Day 1975]
Specific activity in Brassica rapa: 0.002 µmol/min/mg (outer membrane of mitochondria) [Day 1975]; 0.02 µmol/min/mg (microsomes) [Day 1975]
Localisation in Brassica rapa: microsome [Day 1975]; mitochondrial outer membrane (outer membrane of mitochondria) [Day 1975]

Protein in Fusarium oxysporum: studied in [Shoun 1989]
Natural substrates and products in Fusarium oxysporum: electron transport system composed of cytochrome P-450, cytochrome b5-like hemeproteins, NADPH cytochrome c reductase, and NADH-ferricyanide reductase [Shoun 1989]
Specific activity in Fusarium oxysporum: 1.2 µmol/min/mg (soybean oil or malt extract as carbon source, high aeration) [Shoun 1989]; 2.6 µmol/min/mg (glucose as carbon source, low aeration) [Shoun 1989]; 5.7 µmol/min/mg (soybean oil as carbon source, low aeration) [Shoun 1989]; 10.5 µmol/min/mg (glycerol as carbon source, low aeration) [Shoun 1989]

Protein in Sparus aurata: studied in [Arinc 1993]
Natural substrates and products in Sparus aurata: mixed-function oxidase system composed of cytochrome P450, NADPH cytochrome P450 reductase and lipid [Arinc 1993]
Substrates and products in Sparus aurata: 2 ferricytochrome c + NADPH -> 2 ferrocytochrome c + NADP+ + H+ [Arinc 1993]
Specific activity in Sparus aurata: 0.0233 µmol/min/mg [Arinc 1993]
Localisation in Sparus aurata: microsome [Arinc 1993]
Source tissue in Sparus aurata: liver [Arinc 1993]

Protein in Xenopus laevis: studied in [Mori 2006]
Specific activity in Xenopus laevis: 23.4 µmol/min/mg [Mori 2006]
Localisation in Xenopus laevis: microsome [Mori 2006]
Source tissue in Xenopus laevis: embryo (cement gland, lens placode, ear vesicle, mesencephalon, rhombencephalon, lymphatic vessel and heart anlage at stage 29) [Mori 2006]; liver [Mori 2006]
Names used in Xenopus laevis: NADPH-P450 reductase [Mori 2006]

Protein in Saccharomyces cerevisiae /Homo sapiens: NCP1 (P16603) (chimeric protein) [Aigrain 2009a]
Cofactors in Saccharomyces cerevisiae /Homo sapiens: FAD [Aigrain 2009a]; FMN [Aigrain 2009a]
Variants in Saccharomyces cerevisiae /Homo sapiens: chimeric protein: yeast FMN domain (residues 44-211) and human FAD domain (residues 232-677) [Aigrain 2009a]
Cloning in Saccharomyces cerevisiae /Homo sapiens: chimeric protein with His-tag [Aigrain 2009a]
Names used in Saccharomyces cerevisiae /Homo sapiens: NADPH-cytochrome P450 reductase [Aigrain 2009a]

Protein in Spodoptera litura: A0A5B8YSR6 [Shi 2021]
Function in Spodoptera litura: physiological function (identification of 2 transcripts CPR-X1 and CPR-X2. The deduced protein of CPR-X1 contains all features (N-terminal membrane anchor, FMN, FAD and NADP binding domains, FAD binding motif, and catalytic residues). No N-terminal member anchor and a shorter FMN binding region have been identified in the deduced protein of CPR-X2. SPR-X1 with the N-terminal membrane anchor is the major CPR potentially involved in Spodoptera litura indoxacarb resistance) [Shi 2021]
Expression in Spodoptera litura: up-regulated (both transcripts CPR-X1 and CPR-X2 are upregulated and more inducible when treated with indoxacarb in the indoxacarb-resistant strain. The relative expression, up-regulation and induction of CPR-X1 are all higher than those of CPR-X2 in the indoxacarb-resistant strain) [Shi 2021]
Source tissue in Spodoptera litura: fat body (high expression level) [Shi 2021]; midgut (high expression level) [Shi 2021]; protein is detected in all tested developmental stages and tissues, but highly expressed in third-, fourth-, and fifth-instar larvae, and in midgut and fat body [Shi 2021]

Substrates and products in Nitrobacter winogradskyi ATCC 14123: 2 ferricytochrome c + NADPH -> 2 ferrocytochrome c + NADP+ + H+ (additional electron acceptor: duroquinone) [Kurokawa 1987]; 2 ferricytochrome c + NADPH -> 2 ferrocytochrome c + NADP+ + H+ (additional electron acceptor: benzylviologen) [Kurokawa 1987]; 2 ferricytochrome c + NADPH -> 2 ferrocytochrome c + NADP+ + H+ (additional electron acceptor: menadione) [Kurokawa 1987]; 2 ferricytochrome c + NADPH -> 2 ferrocytochrome c + NADP+ + H+ (additional electron acceptor: 2,6-dichlorophenolindophenol) [Kurokawa 1987]; 4-nitroacetophenone + NADPH + H+ <=> ? [Kurokawa 1987]

Protein in Musca domestica: studied in [Mayer 1979, Mao 2007]
Molecular weight in Musca domestica: 82000 85000 [Mayer 1979]
Cloning in Musca domestica: variants of Depressaria pastinacella CYP6AB3v2 are co-expressed with P450 reductase from Musca domestica in Sf9 cells. Allelic variation in the Depressaria pastinacella CYP6AB3 protein enhances metabolism of plant allelochemicals by altering a proximal surface residue and potential interactions with cytochrome P450 reductase [Mao 2007]
Names used in Musca domestica: NADPH-dependent P450 reductase [Mao 2007]; P450 reductase [Mao 2007]

Protein in Tetranychus urticae: 107366505 (T1KRF9) [Adesanya 2020]
Function in Tetranychus urticae: physiological function (downregulation of CPR via RNAi leads to reduced enzymatic activities of CPR and cytochrome P450s, as well as a reduction of resistance to multiple acaricides, abamectin, bifenthrin, and fenpyroximate) [Adesanya 2020]
Expression in Tetranychus urticae: up-regulated (CPR is constitutively overexpressed in six acaricide resistant populations compared to a susceptible one. CPR transcriptional expression is also induced by multiple acaricides in a time-dependent manner) [Adesanya 2020]
Source tissue in Tetranychus urticae: CPR is ubiquitously transcribed in different life stages of Tetranychus urticae, the highest transcription is observed in the nymph and adult stages [Adesanya 2020]
Names used in Tetranychus urticae: 107366505 [Adesanya 2020]

References:
[Benveniste 1989] Benveniste, I.; Lesot, A.; Hasenfratz, M.; Durst, F. Immunochemical characterization of NADPH-cytochrome P-450 reductase from Jerusalem artichoke and other higher plants (1989), Biochem. J., 259, 847-853.
[Kurokawa 1987] Kurokawa, T.; Fukumori, Y.; Yamanaka, T. Purification of a flavoprotein having NADPH-cytochrome c reductase and transhydrogenase activities from Nitrobacter winogradskyi and its molecular and enzymatic properties (1987), Arch. Microbiol., 148, 95-99.
[Takahashi 1986] Takahashi, N.; Saito, T.; Goda, Y.; Tomita, K. Characterization of microsomal NADPH-dependent aldehyde reductase from rat brain (1986), J. Biochem., 99, 513-519.
[Golf 1974] Golf, S.W.; Graef, V.; Staudinger, H. Solubilization and purification of the NADPH-cytochrome reductase from rat liver microsomes (1974), Hoppe-Seyler's Z. Physiol. Chem., 355, 1063-1069.
[Poole 1971] Poole, R.K.; Nicholl, W.G.; Howells, L.; Lloyd, D. The microsomal fraction from Tetrahymena pyriformis strain ST: characterization and subfractionation (1971), J. Gen. Microbiol., 68, 283-294.
[Mayer 1979] Mayer, R.T.; Durrant, J.L. Purified NADPH cytochrome P-450 reductase. Interaction with hepatic microsomes and phospholipid vesicles (1979), J. Biol. Chem., 254, 4177-4185.
[Day 1975] Day, D.A.; Wiskich, J.T. Isolation and properties of the outer membrane of plant mitochondria (1975), Arch. Biochem. Biophys., 171, 117-123.
[Bowles 1976] Bowles, D.J.; Kauss, H. Characterization, enzymatic and lectin properties of isolated membranes from Phaseolus aureus (1976), Biochim. Biophys. Acta, 443, 360-374.
[Gilkes 1977a] Gilkes, N.R.; Weeks, G. The purification and characterization of Dictyostelium discoideum plasma membranes (1977), Biochim. Biophys. Acta, 464, 142-156.
[Gilkes 1977b] Gilkes, N.R.; Weeks, G. An improved procedure for the purification of plasma membranes from Dictyostelium discoideum (1977), Can. J. Biochem., 55, 1233-1236.
[Hara 1985] Hara, T.; Taniguchi, M. Relationship between changes in properties and contents of riboflavin derivatives of NADPH-cytochrome P-450 reductase in the liver microsomes of riboflavin-deficient rats (1985), J. Biochem., 97, 473-482.
[Shoun 1989] Shoun, H.; Sudo, Y.; Sato, K.; Beppu, T. Components of the Cytochrome P-450 Monooxygenase System of the Fungus, Fusarium oxysporun: Conditions for Induction and Isolation of Cytochrome b5 (1989), Agric. Biol. Chem., 53, 2153-2161.
[Arinc 1993] Arinc, E.; Sen, A. Characterization of Cytochrome P450 dependent mixed-fuction oxidase system of gilthead seabream (sparus aurata; sparidae) liver (1993), Comp. Biochem. Physiol. B, 104, 133-139.
[Balvers 1993] Balvers, W.G.; Boersma, M.G.; Vervoort, J.; Ouwehand, A.; Rietjens, I.M.C.M. A specific interaction between NADPH-cytochrome reductase and phosphatidylserine and phosphatidylinositol (1993), Eur. J. Biochem., 218, 1021-1029.
[White 1994] White, R.D.; Hahn, M.E.; Lockhart, W.L.; Stegeman, J.J. Catalytic and Immunochemical Characterization of Hepatic Microsomal cytochromes P450 in Beluga Whale (Delphinapterus leucas) (1994), Toxicol. Appl. Pharmacol., 126, 45-57.
[Stiborova 2000] Stiborova, M.; Schmeiser, H.H.; Frei, E. Oxidation of xenobiotics by plant microsomes, a reconstituted cytochrome P450 system and peroxidase: a comparative study (2000), Phytochemistry, 54, 353-362.
[Ichinose 2002] Ichinose, H.; Wariishi, H.; Tanaka, H. Identification and heterologous expression of the cytochrome P450 oxidoreductase from the white-rot basidiomycete Coriolus versicolor (2002), Appl. Microbiol. Biotechnol., 59, 658-664.
[Mohammed 2004] Mohammed, A.; Agard, J. The occurrence of NADPH-ferrihemoprotein reductase in Corbula caribea, from a natural oil seep at La Brea, Trinidad (2004), Mar. Pollut. Bull., 48, 784-789.
[Osman 2004] Osman, A.M.; van Noort, P.C.M. Activation of paraquat in the earthworm Allolobophora chlorotica is mediated by NAD(P)H-cytochrome c reductase activities (2004), Pestic. Biochem. Physiol., 79, 101-110.
[Mori 2006] Mori, T.; Yamazaki, A.; KInoshita, T.; Imaoka, S. Purification of NADPH-P450 reductase (NPR) from Xenopus laevis and the developmental change in NPR expression (2006), Life Sci., 79, 247-251.
[Gonzalez-Kristeller 2008] Gonzalez-Kristeller, D.C.; Farage, L.; Fiorini, L.C.; Loomis, W.F.; da Silva, A.M. The P450 oxidoreductase, RedA, controls development beyond the mound stage in Dictyostelium discoideum (2008), BMC Dev. Biol., 8, 8-8.
[Van Bogaert 2007] Van Bogaert, I.N.; Develter, D.; Soetaert, W.; Vandamme, E.J. Cloning and characterization of the NADPH cytochrome P450 reductase gene (CPR) from Candida bombicola (2007), FEMS Yeast Res., 7, 922-928.
[Lah 2008] Lah, L.; Krasevec, N.; Trontelj, P.; Komel, R. High diversity and complex evolution of fungal cytochrome P450 reductase: cytochrome P450 systems (2008), Fungal Genet. Biol., 45, 446-458.
[Mao 2007] Mao, W.; Rupasinghe, S.G.; Zangerl, A.R.; Berenbaum, M.R.; Schuler, M.A. Allelic variation in the Depressaria pastinacella CYP6AB3 protein enhances metabolism of plant allelochemicals by altering a proximal surface residue and potential interactions with cytochrome P450 reductase (2007), J. Biol. Chem., 282, 10544-10552.
[Aigrain 2009a] Aigrain, L.; Pompon, D.; Truan, G.; Morera, S. Cloning, purification, crystallization and preliminary X-ray analysis of a chimeric NADPH-cytochrome P450 reductase (2009), Acta Crystallogr. Sect. F, 65, 210-212.
[Park 2010] Park, H.G.; Lim, Y.R.; Eun, C.Y.; Han, S.; Han, J.S.; Cho, K.S.; Chun, Y.J.; Kim, D. Candida albicans NADPH-P450 reductase: expression, purification, and characterization of recombinant protein (2010), Biochem. Biophys. Res. Commun., 396, 534-538.
[Jensen 2010] Jensen, K.; Moller, B.L. Plant NADPH-cytochrome P450 oxidoreductases (2010), Phytochemistry, 71, 132-141.
[Pottier 2012] Pottier, M.A.; Bozzolan, F.; Chertemps, T.; Jacquin-Joly, E.; Lalouette, L.; Siaussat, D.; Maibeche-Coisne, M. Cytochrome P450s and cytochrome P450 reductase in the olfactory organ of the cotton leafworm Spodoptera littoralis (2012), Insect Mol. Biol., 21, 568-580.
[Price 2015] Price, C.L.; Warrilow, A.G.; Parker, J.E.; Mullins, J.G.; Nes, W.D.; Kelly, D.E.; Kelly, S.L. Novel substrate specificity and temperature-sensitive activity of Mycosphaerella graminicola CYP51 supported by the native NADPH cytochrome P450 reductase (2015), Appl. Environ. Microbiol., 81, 3379-3386 .
[Bhat 2014] Bhat, W.W.; Rana, S.; Dhar, N.; Razdan, S.; Pandith, S.A.; Vishwakarma, R.; Lattoo, S.K. An inducible NADPH-cytochrome P450 reductase from Picrorhiza kurrooa - an imperative redox partner of cytochrome P450 enzymes (2014), Funct. Integr. Genomics, 14, 381-399 .
[Chen 2015] Chen, X.; Zhang, Y. Identification and characterization of NADPH-dependent cytochrome P450 reductase gene and cytochrome b5 gene from Plutella xylostella possible involvement in resistance to beta-cypermethrin (2015), Gene, 558, 208-214 .
[Suwanchaichinda 2014] Suwanchaichinda, C.; Sun, D.; Brattsten, L.B. Identification and analysis of NADPH-cytochrome P450 reductase in Aedes sollicitans (Diptera Culicidae) (2014), J. Med. Entomol., 51, 958-963 .
[Wang 2016] Wang, K.; Peng, X.; Zuo, Y.; Li, Y.; Chen, M. Molecular cloning, expression pattern and polymorphisms of NADPH-cytochrome P450 reductase in the bird cherry-oat aphid Rhopalosiphum padi (L.) (2016), PLoS ONE, 11, e0154633 .
[Huang 2015b] Huang, Y.; Lu, X.P.; Wang, L.L.; Wei, D.; Feng, Z.J.; Zhang, Q.; Xiao, L.F.; Dou, W.; Wang, J.J. Functional characterization of NADPH-cytochrome P450 reductase from Bactrocera dorsalis Possible involvement in susceptibility to malathion (2015), Sci. Rep., 5, 18394 .
[Song 2019] Song, W.; Yan, S.; Li, Y.; Feng, S.; Zhang, J.J.; Li, J.R. Functional characterization of squalene epoxidase and NADPH-cytochrome P450 reductase in Dioscorea zingiberensis (2019), Biochem. Biophys. Res. Commun., 509, 822-827 .
[Adesanya 2020] Adesanya, A.W.; Cardenas, A.; Lavine, M.D.; Walsh, D.B.; Lavine, L.C.; Zhu, F. RNA interference of NADPH-cytochrome P450 reductase increases susceptibilities to multiple acaricides in Tetranychus urticae (2020), Pestic. Biochem. Physiol., 165, 104550 .
[Shi 2021] Shi, L.; Li, W.; Dong, Y.; Shi, Y.; Zhou, Y.; Liao, X. NADPH-cytochrome P450 reductase potentially involved in indoxacarb resistance in Spodoptera litura (2021), Pestic. Biochem. Physiol., 173, 104775 .